Text mining of the figure suggests these Homo sapiens genes: CAT, AR, CAD, NES, MATK, MADD, MEA1, BAD, CYC1, HT, SELL, COIL, HPD

Caption: The integrated pathways map of luteolin in OS setting. (A) The PI3K-AKT signaling pathway. (B) The IL17 signaling pathway. (C) The TNF signaling pathway. The common targets of luteolin and OS were marked in pink and core targets were marked in red
Paper: Network pharmacology and experimental verification-based strategy for exploring the mechanisms of luteolin in the treatment of osteosarcoma. Renxuan Huang, et al. Cancer Cell Int. 2023;23:213. PMC10521544, F6
Pathway figure: Network pharmacology and experimental verification-based strategy for exploring the mechanisms of luteolin in the treatment of osteosarcoma
